Relations of Homo sapiens PPIAL4G in Comparative Toxicogenomics Database, through Pathway Commons

PPIAL4G is affected by (-)-epigallocatechin 3-gallate [PMID 31195006]; caffeine [PMID 31195006]; crocidolite asbestos [PMID 29523930].